Pathway: chlorophyll biosynthesis (light-independent)
Organism: Polystichum acrostichoides (Christmas fern) (Nephrodium acrostichoides)

Class: Porphyrin-containing compound metabolism

Member: Light-independent protochlorophyllide reductase iron-sulfur ATP-binding protein, gene chlL, UniProt P36439, EC 1.3.7.7
  chlorophyllide a + oxidized 2[4Fe-4S]-[ferredoxin] + 2 ADP + 2 phosphate = protochlorophyllide a + reduced 2[4Fe-4S]-[ferredoxin] + 2 ATP + 2 H2O [RHEA:28202]
  Cofactors: [4Fe-4S] cluster
  Location: Plastid, chloroplast
